Polypeptide N-acetylgalactosaminyltransferase 2 (gene GALNT2, UniProt Q10471, HMDBP01006, locus 1q41-q42); also called GalNAc-T2, Polypeptide GalNAc transferase 2, Polypeptide N-acetylgalactosaminyltransferase 2 soluble form, Protein-UDP acetylgalactosaminyltransferase 2, UDP-GalNAc:polypeptide N-acetylgalactosaminyltransferase 2, pp-GaNTase 2

Organism: Homo sapiens
EC: 2.4.1.41
Location: Secreted; Single-pass type II membrane protein; Golgi apparatus; Golgi stack membrane
General function: Involved in manganese ion binding
Specific function: Catalyzes the initial reaction in O-linked oligosaccharide biosynthesis, the transfer of an N-acetyl-D-galactosamine residue to a serine or threonine residue on the protein receptor. Has a broad spectrum of substrates for peptides such as EA2, Muc5AC, Muc1a, Muc1b. Probably involved in O-linked glycosylation of the immunoglobulin A1 (IgA1) hinge region.
Domains: Glycos_transf_2 (PF00535), Ricin_B_lectin (PF00652)

Reactions:
UDP-N-acetyl-alpha-D-galactosamine + polypeptide = Uridine 5'-diphosphate + N-acetyl-alpha-D-galactosaminyl-polypeptide (experimental data)
UDP-N-acetyl-D-galactosamine + Protein serine = UDP+Tn antigen (experimental data; R05907)

Associated metabolites:
Calcium; Manganese; Uridine diphosphate-N-acetylgalactosamine; Uridine 5'-diphosphate; Lactosamine; UDP-N-acetyl-alpha-D-galactosamine

Pathways:
Mucin type O-glycan biosynthesis (map00512); protein glycosylation

Gene Ontology:
Biological process: immunoglobulin biosynthetic process; protein O-linked glycosylation via threonine; protein O-linked glycosylation via serine; O-glycan processing; post-translational protein modification
Cellular component: Golgi stack; Golgi cisterna membrane; extracellular region; perinuclear region of cytoplasm; integral to Golgi membrane
Molecular function: manganese ion binding; polypeptide N-acetylgalactosaminyltransferase activity

References:
PMID 14702039, PMID 15489334, PMID 16710414, PMID 9295285, PMID 9394011, PMID 7592619, PMID 12438318